Organism: Mycobacterium tuberculosis (strain CDC 1551 / Oshkosh)

Member: Phthioceranic/hydroxyphthioceranic acid synthase, gene pks2 (MT3933), UniProt P9WQE8, EC 2.3.1.287
  hexadecanoyl-[(hydroxy)phthioceranic acid synthase] + 7 (S)-methylmalonyl-CoA + 14 NADPH + 21 H(+) = C37-phthioceranyl-[(hydroxy)phthioceranic acid synthase] + 7 CO2 + 14 NADP(+) + 7 CoA + 7 H2O [RHEA:58908]
  hexadecanoyl-[(hydroxy)phthioceranic acid synthase] + 8 (S)-methylmalonyl-CoA + 16 NADPH + 24 H(+) = C40-phthioceranyl-[(hydroxy)phthioceranic acid synthase] + 8 CO2 + 16 NADP(+) + 8 CoA + 8 H2O [RHEA:58904]
  Cofactors: pantetheine 4'-phosphate
  Evidence for the pathway: by similarity

Pathway: sulfolipid-1 biosynthesis (glycolipid metabolism) in Mycobacterium tuberculosis (strain CDC 1551 / Oshkosh).
